Biotin biosynthesis in Streptococcus agalactiae serotype V (strain ATCC BAA-611 / 2603 V/R)

Class: Cofactor biosynthesis

Sub-pathway: biotin from 7,8-diaminononanoate
Step 2 of 2: Biotin synthase, gene bioB (SAG0464), UniProt Q8E197, EC 2.8.1.6
  (4R,5S)-dethiobiotin + (sulfur carrier)-SH + 2 reduced [2Fe-2S]-[ferredoxin] + 2 S-adenosyl-L-methionine = (sulfur carrier)-H + biotin + 2 5'-deoxyadenosine + 2 L-methionine + 2 oxidized [2Fe-2S]-[ferredoxin] [RHEA:22060]
  Cofactors: [4Fe-4S] cluster, [2Fe-2S] cluster
  Evidence for the pathway: by sequence model
